Equation: indole-3-ethanol + NADP(+) = indole-3-acetaldehyde + NADPH + H(+)
Left side:
- indole-3-ethanol [tryptophol]: CHEBI:17890; formula C10H11NO, charge 0; SMILES OCCc1c[nH]c2ccccc12
- NADP(+) [NADP(3−)]: CHEBI:58349; formula C21H25N7O17P3, charge -3; SMILES NC(=O)c1ccc[n+]([C@@H]2O[C@H](COP(=O)([O-])OP(=O)([O-])OC[C@H]3O[C@@H](n4cnc5c(N)ncnc54)[C@H](OP(=O)([O-])[O-])[C@@H]3O)[C@@H](O)[C@H]2O)c1
Right side:
- indole-3-acetaldehyde [indol-3-ylacetaldehyde]: CHEBI:18086; formula C10H9NO, charge 0; SMILES O=CCc1c[nH]c2ccccc12
- NADPH [NADPH(4−)]: CHEBI:57783; formula C21H26N7O17P3, charge -4; SMILES NC(=O)C1=CN([C@@H]2O[C@H](COP(=O)([O-])OP(=O)([O-])OC[C@H]3O[C@@H](n4cnc5c(N)ncnc54)[C@H](OP(=O)([O-])[O-])[C@@H]3O)[C@@H](O)[C@H]2O)C=CC1
- H(+) [hydron]: CHEBI:15378; formula H, charge 1; SMILES [H+]
Reaction SMILES (left to right): OCCC1=CN/C2=C\C=C/C=C\12.NC(=O)C1=CC=C[N+]([C@@H]2O[C@H](COP(=O)([O-])OP(=O)([O-])OC[C@H]3O[C@@H](N4C=NC5=C4N=CN=C5N)[C@H](OP(=O)([O-])[O-])[C@@H]3O)[C@@H](O)[C@H]2O)=C1>>[H]C(=O)CC1=CNC2=C1C=CC=C2.NC(=O)C1=CN([C@@H]2O[C@H](COP(=O)([O-])OP(=O)([O-])OC[C@H]3O[C@@H](N4C=NC5=C4N=CN=C5N)[C@H](OP(=O)([O-])[O-])[C@@H]3O)[C@@H](O)[C@H]2O)C=CC1.[H+]
Status: approved, chemically balanced.
Specific form of: a primary alcohol + NADP(+) = an aldehyde + NADPH + H(+) (RHEA:15937)

Enzymes curated in Swiss-Prot (1 proteins, 1 organisms):
- Schizosaccharomyces pombe (strain 972 / ATCC 24843) (Fission yeast): SPAC19G12.09 (O13848; experimental; PMID:16813561)

Literature: PMID:16661122

Enzyme classification: EC 1.1.1.191, indole-3-acetaldehyde reductase (NADPH)
Gene Ontology function: GO:0047019 indole-3-acetaldehyde reductase (NADPH) activity
Cross-references: MetaCyc 1.1.1.191-RXN; KEGG R02680
Rhea entry RHEA:17037.
